Caption: Potential mechanisms of Roseburia hominis in intestinal melatonin synthesis.
Paper: Roseburia hominis Increases Intestinal Melatonin Level by Activating p-CREB-AANAT Pathway. Lijin Song, et al. Nutrients. 2022 Jan;14(1):117. PMC8746519, F7
Pathway figure: Roseburia hominis Increases Intestinal Melatonin Level by Activating p-CREB-AANAT Pathway
